Pathway: dUMP biosynthesis
Organism: Anaplasma marginale (strain Florida)

Class: Pyrimidine metabolism

Sub-pathway: dUMP from dCTP (dUTP route)
Step 1 of 2: dCTP deaminase, gene dcd (AMF_107), UniProt B9KHN3, EC 3.5.4.13
  dCTP + H2O + H(+) = dUTP + NH4(+) [RHEA:22680]
  Function: Catalyzes the deamination of dCTP to dUTP.
  Evidence for the pathway: by sequence model
Step 2 of 2: Deoxyuridine 5'-triphosphate nucleotidohydrolase, gene dut (AMF_598), UniProt B9KIY0, EC 3.6.1.23
  dUTP + H2O = dUMP + diphosphate + H(+) [RHEA:10248]
  Cofactors: Mg(2+)
  Function: This enzyme is involved in nucleotide metabolism: it produces dUMP, the immediate precursor of thymidine nucleotides and it decreases the intracellular concentration of dUTP so that uracil cannot be incorporated into DNA.
  Evidence for the pathway: by sequence model
